Pathway: L-histidine biosynthesis
Organism: Escherichia coli O157:H7

Class: Amino-acid biosynthesis

Sub-pathway: L-histidine from 5-phospho-alpha-D-ribose 1-diphosphate
Step 1 of 9: ATP phosphoribosyltransferase, gene hisG (Z3181), UniProt Q8X8T4, EC 2.4.2.17
  1-(5-phospho-beta-D-ribosyl)-ATP + diphosphate = 5-phospho-alpha-D-ribose 1-diphosphate + ATP [RHEA:18473]
  Cofactors: Mg(2+)
  Regulation: Feedback inhibited by histidine.
  Location: Cytoplasm
  Evidence for the pathway: by sequence model
Step 2 of 9: Histidine biosynthesis bifunctional protein HisIE, gene hisI (Z3188), UniProt Q9S5G3, EC 3.5.4.19, 3.6.1.31
  1-(5-phospho-beta-D-ribosyl)-ATP + H2O = 1-(5-phospho-beta-D-ribosyl)-5'-AMP + diphosphate + H(+) [RHEA:22828]
  1-(5-phospho-beta-D-ribosyl)-5'-AMP + H2O = 1-(5-phospho-beta-D-ribosyl)-5-[(5-phospho-beta-D-ribosylamino)methylideneamino]imidazole-4-carboxamide [RHEA:20049]
  Location: Cytoplasm
Step 3 of 9: Histidine biosynthesis bifunctional protein HisIE, gene hisI (Z3188), UniProt Q9S5G3, EC 3.5.4.19, 3.6.1.31
  1-(5-phospho-beta-D-ribosyl)-ATP + H2O = 1-(5-phospho-beta-D-ribosyl)-5'-AMP + diphosphate + H(+) [RHEA:22828]
  1-(5-phospho-beta-D-ribosyl)-5'-AMP + H2O = 1-(5-phospho-beta-D-ribosyl)-5-[(5-phospho-beta-D-ribosylamino)methylideneamino]imidazole-4-carboxamide [RHEA:20049]
  Location: Cytoplasm
Step 4 of 9: 1-(5-phosphoribosyl)-5-[(5-phosphoribosylamino)methylideneamino] imidazole-4-carboxamide isomerase, gene hisA (Z3186), UniProt Q9S5G4, EC 5.3.1.16
  1-(5-phospho-beta-D-ribosyl)-5-[(5-phospho-beta-D-ribosylamino)methylideneamino]imidazole-4-carboxamide = 5-[(5-phospho-1-deoxy-D-ribulos-1-ylimino)methylamino]-1-(5-phospho-beta-D-ribosyl)imidazole-4-carboxamide [RHEA:15469]
  Location: Cytoplasm
Step 5 of 9: Imidazole glycerol phosphate synthase subunit HisF, gene hisF (Z3187), UniProt P60665, EC 4.3.2.10
  5-[(5-phospho-1-deoxy-D-ribulos-1-ylimino)methylamino]-1-(5-phospho-beta-D-ribosyl)imidazole-4-carboxamide + L-glutamine = D-erythro-1-(imidazol-4-yl)glycerol 3-phosphate + 5-amino-1-(5-phospho-beta-D-ribosyl)imidazole-4-carboxamide + L-glutamate + H(+) [RHEA:24793]
  Location: Cytoplasm
Step 5 of 9: Imidazole glycerol phosphate synthase subunit HisH, gene hisH (Z3185), UniProt P58237, EC 4.3.2.10, 3.5.1.2
  5-[(5-phospho-1-deoxy-D-ribulos-1-ylimino)methylamino]-1-(5-phospho-beta-D-ribosyl)imidazole-4-carboxamide + L-glutamine = D-erythro-1-(imidazol-4-yl)glycerol 3-phosphate + 5-amino-1-(5-phospho-beta-D-ribosyl)imidazole-4-carboxamide + L-glutamate + H(+) [RHEA:24793]
  L-glutamine + H2O = L-glutamate + NH4(+) [RHEA:15889]
  Location: Cytoplasm
  Function: IGPS catalyzes the conversion of PRFAR and glutamine to IGP, AICAR and glutamate. The HisH subunit catalyzes the hydrolysis of glutamine to glutamate and ammonia as part of the synthesis of IGP and AICAR. The resulting ammonia molecule is channeled to the active site of HisF (By similarity).
Step 6 of 9: Histidine biosynthesis bifunctional protein HisB, gene hisB (Z3184), UniProt Q9S5G5, EC 3.1.3.15, 4.2.1.19
  D-erythro-1-(imidazol-4-yl)glycerol 3-phosphate = 3-(imidazol-4-yl)-2-oxopropyl phosphate + H2O [RHEA:11040]
  L-histidinol phosphate + H2O = L-histidinol + phosphate [RHEA:14465] PMID:16966333
  Cofactors: Mg(2+), Zn(2+)
  Regulation: Inhibited by Ca(2+).
  Location: Cytoplasm
  Evidence for the pathway: by sequence model
Step 7 of 9: Histidinol-phosphate aminotransferase, gene hisC (Z3183), UniProt Q9S5G6, EC 2.6.1.9
  L-histidinol phosphate + 2-oxoglutarate = 3-(imidazol-4-yl)-2-oxopropyl phosphate + L-glutamate [RHEA:23744]
  Cofactors: pyridoxal 5'-phosphate
Step 8 of 9: Histidine biosynthesis bifunctional protein HisB, gene hisB (Z3184), UniProt Q9S5G5, EC 3.1.3.15, 4.2.1.19
  D-erythro-1-(imidazol-4-yl)glycerol 3-phosphate = 3-(imidazol-4-yl)-2-oxopropyl phosphate + H2O [RHEA:11040]
  L-histidinol phosphate + H2O = L-histidinol + phosphate [RHEA:14465] PMID:16966333
  Cofactors: Mg(2+), Zn(2+)
  Regulation: Inhibited by Ca(2+).
  Location: Cytoplasm
  Evidence for the pathway: by sequence model
Step 9 of 9: Histidinol dehydrogenase, gene hisD (Z3182), UniProt Q8X8T3, EC 1.1.1.23
  L-histidinol + 2 NAD(+) + H2O = L-histidine + 2 NADH + 3 H(+) [RHEA:20641]
  Cofactors: Zn(2+)
  Evidence for the pathway: by sequence model
